EC 3.2.1.21: beta-glucosidase (BRENDA) (part 14 of 32)
Reaction: Hydrolysis of terminal, non-reducing beta-D-glucosyl residues with release of beta-D-glucose

Protein in Thermomyces dupontii: studied in [Nakkharat 2006, Mallek-Fakhfakh 2017, Mallek-Fakhfakh 2016]
Substrates and products in Thermomyces dupontii: 2-nitrophenyl beta-D-galactopyranoside + H2O -> 2-nitrophenol + beta-D-galactose [Nakkharat 2006]; 2-nitrophenyl beta-D-glucopyranoside + H2O -> 2-nitrophenol + beta-D-glucose [Nakkharat 2006]; cellobiose + H2O -> 2 beta-D-glucose [Nakkharat 2006]; the enzyme shows significant transglucosylation activity, resulting in formation of e.g. galactooligosaccharides with lactose as acceptor, and is active with galactosides, overview [Nakkharat 2006]; 2-nitrophenyl beta-D-glucopyranoside + H2O -> 2-nitrophenol + D-glucose [Mallek-Fakhfakh 2016]; 4-nitrophenyl beta-D-glucopyranoside + H2O -> 4-nitrophenol + D-glucose [Mallek-Fakhfakh 2016]; amygdalin + 2 H2O -> mandelonitrile + 2 beta-D-glucose (19% of the activity with 4-nitrophenyl-beta-D-glucopyranoside) [Mallek-Fakhfakh 2016]; cellobiose + H2O -> 2 D-glucose (100% of the activity with 4-nitrophenyl-beta-D-glucopyranoside) [Mallek-Fakhfakh 2016]; esculin + H2O -> beta-D-glucose + esculetin [Mallek-Fakhfakh 2016]; maltose + H2O -> 2 D-glucose (80% of the activity with 4-nitrophenyl-beta-D-glucopyranoside) [Mallek-Fakhfakh 2016]; enzyme hydrolyzes a variety of aryl/alkyl-beta-glucosides and disaccharides as well as (1->6) and (1->4)-beta-glucosidic linkages and alpha-glycosidic substrates [Mallek-Fakhfakh 2016]; salicin + H2O -> D-glucose + salicyl alcohol (6% of the activity with 4-nitrophenyl-beta-D-glucopyranoside) [Mallek-Fakhfakh 2016]
Metals and ions in Thermomyces dupontii: Ca2+ (activates) [Nakkharat 2006]; Co2+ (activates) [Nakkharat 2006]; Fe2+ (activates) [Nakkharat 2006]; K+ (activates) [Nakkharat 2006]; Mg2+ (activates) [Nakkharat 2006]; Mn2+ (activates) [Nakkharat 2006]; Na+ (activates) [Nakkharat 2006]; Zn2+ (activates) [Nakkharat 2006]
Inhibitors (-) in Thermomyces dupontii: cellobiose (substrate inhibition at 10 mM) [Nakkharat 2006]; Cu2+ [Nakkharat 2006]; D-fructose [Nakkharat 2006]; D-galactose (competitive product inhibition) [Nakkharat 2006]; D-glucose (competitive product inhibition) [Nakkharat 2006]; D-xylose [Nakkharat 2006]; L-arabinose [Nakkharat 2006]; lactose [Nakkharat 2006]; maltose [Nakkharat 2006]; D-glucono-delta-lactone (competitive) [Mallek-Fakhfakh 2016]; D-glucose (competitive) [Mallek-Fakhfakh 2016]
Ki in Thermomyces dupontii: 66 mM for D-glucose (versus 2-nitrophenyl-beta-D-galactopyranoside, pH 6.5, 40°C) [Nakkharat 2006]; 370 mM for D-galactose (versus 2-nitrophenyl-beta-D-galactopyranoside, pH 6.5, 40°C) [Nakkharat 2006]; 0.02 mM for D-glucono-delta-lactone (pH 5.0, 50°C) [Mallek-Fakhfakh 2016]; 1.4 mM for D-glucose (pH 5.0, 50°C) [Mallek-Fakhfakh 2016]
KM in Thermomyces dupontii: steady-state kinetics [Nakkharat 2006]; 1.2 mM for 2-Nitrophenyl-beta-D-glucopyranoside (pH 6.5, 40°C) [Nakkharat 2006]; 5.7 mM for cellobiose (pH 6.5, 40°C) [Nakkharat 2006]; 24 mM for 2-nitrophenyl-beta-D-galactopyranoside (pH 6.5, 40°C) [Nakkharat 2006]; 0.25 mM for 4-nitrophenyl beta-D-glucopyranoside (pH 5.0, 50°C) [Mallek-Fakhfakh 2016]; 2.7 mM for Salicin (pH 5.0, 50°C) [Mallek-Fakhfakh 2016]; 16.7 mM for cellobiose (pH 5.0, 50°C) [Mallek-Fakhfakh 2016]
kcat in Thermomyces dupontii: 167 s-1 for cellobiose (pH 6.5, 40°C) [Nakkharat 2006]; 304 s-1 for 2-nitrophenyl-beta-D-galactopyranoside (pH 6.5, 40°C) [Nakkharat 2006]; 308 s-1 for 2-Nitrophenyl-beta-D-glucopyranoside (pH 6.5, 40°C) [Nakkharat 2006]
Specific activity in Thermomyces dupontii: 139 µmol/min/mg (purified enzyme) [Nakkharat 2006]; 1429 µmol/min/mg (pH 5.0, 50°C) [Mallek-Fakhfakh 2016]
Localisation in Thermomyces dupontii: intracellular [Nakkharat 2006]; extracellular [Mallek-Fakhfakh 2016]
Post-translational modification in Thermomyces dupontii: no glycoprotein [Mallek-Fakhfakh 2016]
Subunits in Thermomyces dupontii: monomer (1 * 50000, SDS-PAGE) [Nakkharat 2006]; monomer (1 * 116000, SDS-PAGE) [Mallek-Fakhfakh 2016]
Molecular weight in Thermomyces dupontii: 49000 Da (gel filtration) [Nakkharat 2006]; 50000 Da (1 * 50000, SDS-PAGE) [Nakkharat 2006]; 113000 Da (gel filtration) [Mallek-Fakhfakh 2016]
pH optimum in Thermomyces dupontii: 5.5-6 [Nakkharat 2006]; 5 [Mallek-Fakhfakh 2016]
pH range in Thermomyces dupontii: 4 (more than 80% of maximum activity) [Mallek-Fakhfakh 2016]; 7 (more than 80% of maximum activity) [Mallek-Fakhfakh 2016]
Temperature optimum in Thermomyces dupontii: 50 °C [Nakkharat 2006]; 65 °C [Mallek-Fakhfakh 2016]
Temperature range in Thermomyces dupontii: 55-70 °C (more than 80% of maximum activity) [Mallek-Fakhfakh 2016]
pI in Thermomyces dupontii: 4.5-4.6 (isoelectric focusing) [Nakkharat 2006]
pH stability in Thermomyces dupontii: 4-10 [Mallek-Fakhfakh 2016]
Thermal stability in Thermomyces dupontii: 50 °C (stable for 34 h) [Mallek-Fakhfakh 2016]; 60 °C (1 h, 80% residual activity) [Mallek-Fakhfakh 2016]
Storage in Thermomyces dupontii: 4°C, 24 h, 95% residual activity [Mallek-Fakhfakh 2016]
Organic solvents in Thermomyces dupontii: DMSO (10% v/v, almost no loss of activity) [Mallek-Fakhfakh 2016]
Purification in Thermomyces dupontii: native enzyme 10.2fold to homogeneity by anion exchange chromatography, ultrafiltration, and affinity chromatography using 4-aminobenzyl, 1-thio-beta-D-galactopyranoside [Nakkharat 2006]
Application in Thermomyces dupontii: degradation hydrolysis of pretreated Alfa fibers (Stipa tenacissima) by beta-D-glucosidase and xylanase, produced by a solid state fermentation process of wheat bran supplemented with lactose. The maximum saccharification yield of 83.23% is achieved under substrate concentration 3.7% (w/v), time 144 h and enzyme loading of 0.8 FPU, 15 U CMCase, 60 U beta-D-glucosidase and 125 U xylanase [Mallek-Fakhfakh 2017]
Names used in Thermomyces dupontii: BGL1 [Nakkharat 2006]

Protein in Rhizomucor miehei: studied in [Wiseman 1982, Yoshioka 1980a, Tako 2010]; A0A0B4RUW2 [Guo 2015]
Natural substrates and products in Rhizomucor miehei: 4-O-beta-D-glucopyranosyl-D-glucose + H2O -> beta-D-glucose + D-glucose (cellobiose) [Wiseman 1982, Yoshioka 1980a]
Substrates and products in Rhizomucor miehei: 4-nitrophenyl beta-D-glucopyranoside + H2O -> 4-nitrophenol + D-glucopyranose [Wiseman 1982, Tako 2010]; cellobiose + H2O -> 2 beta-D-glucose [Wiseman 1982]; methyl-beta-D-glucoside + H2O -> beta-D-glucose + methanol [Wiseman 1982]; salicin + H2O -> D-glucose + salicyl alcohol [Wiseman 1982]; 4-nitrophenyl alpha-D-glucopyranoside + H2O -> 4-nitrophenol + D-glucose (product: 2.7% of the activity with 4-nitrophenyl alpha-D-glucopyranoside) [Guo 2015]; 4-nitrophenyl alpha-D-xylopyranoside + H2O -> 4-nitrophenol + D-xylose (product: 3.9% of the activity with 4-nitrophenyl alpha-D-glucopyranoside) [Guo 2015]; 4-nitrophenyl beta-D-glucopyranoside + H2O -> 4-nitrophenol + D-glucose [Guo 2015]; cellobiose + H2O -> 2 D-glucose (product: 62% of the activity with laminaribiose) [Guo 2015]; cellotetraose + H2O -> D-glucose + ? (product: 64% of the activity with laminaribiose) [Guo 2015]; cellotriose + H2O -> D-glucose + ? (product: 67% of the activity with laminaribiose) [Guo 2015]; gentobiose + H2O -> 2 D-glucose (product: 52% of the activity with laminaribiose) [Guo 2015]; laminaran + H2O -> D-glucose + gentiobiose + gentiotriose (67% of the activity with laminaribiose) [Guo 2015]; laminaribiose + H2O -> 2 D-glucose [Guo 2015]; laminaritriose + H2O -> D-glucose + ? (product: 97% of the activity with laminaribiose) [Guo 2015]; isoform Bglu3B exhibits a broad range of substrate specificity, catalyzing the cleavage of beta-1,2, beta-1,3, beta-1,4 and beta-1,6 linkages, in various oligosaccharides, to liberate glucose, e.g. reaction of EC 3.2.1.58. Bglu3B shows relatively high activity toward laminaran and transglycosylation activity, enabling gentiobiose production. No substrates: 4-nitrophenyl alpha-D-galactopyranoside, 4-nitrophenyl beta-D-galactopyranoside, lactose, barley beta-glucan, Avicel, carboxymethyl cellulose, lichenan, birchwood xylan and chitin [Guo 2015]
Activators (+) in Rhizomucor miehei: ethanol (15% (v/v) ethanol increases the enzyme activity) [Tako 2010]
Inhibitors (-) in Rhizomucor miehei: beta-D-glucose [Wiseman 1982]; D-glucose (strong inhibitor, 12.8-13.9% residual activity at 10 mg/ml) [Tako 2010]
KM in Rhizomucor miehei: 0.58 mM for 4-nitrophenyl-beta-D-glucopyranoside [Wiseman 1982]; 0.72 mM for Salicin [Wiseman 1982]; 1.04 mM for cellobiose [Wiseman 1982]; 0.17 mM for 4-nitrophenyl beta-D-glucopyranoside (pH 5.0, 50°C) [Guo 2015]; 0.92 mM for cellotetraose (pH 5.0, 50°C) [Guo 2015]; 1.26 mM for laminaribiose (pH 5.0, 50°C) [Guo 2015]; 1.5-2 mM for cellotriose (pH 5.0, 50°C) [Guo 2015]; 2.29 mM for laminaritriose (pH 5.0, 50°C) [Guo 2015]; 2.32 mM for Laminaran (pH 5.0, 50°C) [Guo 2015]; 3.7 mM for cellobiose (pH 5.0, 50°C) [Guo 2015]; 4.15 mM for gentobiose (pH 5.0, 50°C) [Guo 2015]
kcat in Rhizomucor miehei: 0.033 s-1 for Laminaran (pH 5.0, 50°C) [Guo 2015]; 0.043 s-1 for cellobiose (pH 5.0, 50°C) [Guo 2015]; 0.056 s-1 for gentobiose (pH 5.0, 50°C) [Guo 2015]; 0.059 s-1 for cellotetraose (pH 5.0, 50°C) [Guo 2015]; 0.067 s-1 for cellotriose (pH 5.0, 50°C) [Guo 2015]; 0.071 s-1 for 4-nitrophenyl beta-D-glucopyranoside (pH 5.0, 50°C) [Guo 2015]; 0.077 s-1 for laminaritriose (pH 5.0, 50°C) [Guo 2015]; 0.078 s-1 for laminaribiose (pH 5.0, 50°C) [Guo 2015]
kcat/KM in Rhizomucor miehei: 0.012 mM-1 s-1 for cellobiose (pH 5.0, 50°C) [Guo 2015]; 0.013 mM-1 s-1 for gentobiose (pH 5.0, 50°C) [Guo 2015]; 0.014 mM-1 s-1 for Laminaran (pH 5.0, 50°C) [Guo 2015]; 0.033 mM-1 s-1 for laminaritriose (pH 5.0, 50°C) [Guo 2015]; 0.044 mM-1 s-1 for cellotriose (pH 5.0, 50°C) [Guo 2015]; 0.062 mM-1 s-1 for laminaribiose (pH 5.0, 50°C) [Guo 2015]; 0.063 mM-1 s-1 for cellotetraose (pH 5.0, 50°C) [Guo 2015]; 0.42 mM-1 s-1 for 4-nitrophenyl beta-D-glucopyranoside (pH 5.0, 50°C) [Guo 2015]
Specific activity in Rhizomucor miehei: 19.1 µmol/min/mg (substrate laminaran, pH 5.0, 50°C) [Guo 2015]
Localisation in Rhizomucor miehei: extracellular [Wiseman 1982, Yoshioka 1980a, Tako 2010]
Source tissue in Rhizomucor miehei: cell culture [Wiseman 1982]; cell culture (maximal enzyme synthesis, if cells grown in wheat bran medium) [Yoshioka 1980a]
Post-translational modification in Rhizomucor miehei: glycoprotein (23.4% carbohydrate content, w/w, enzymatic removal of carbohydrate moiety decreases thermal stability) [Wiseman 1982]
Molecular weight in Rhizomucor miehei: 66400 Da (gel filtration) [Guo 2015]; 76500 Da (SDS-PAGE) [Guo 2015]
pH optimum in Rhizomucor miehei: 8 [Yoshioka 1980a]; 5 [Guo 2015]
pH range in Rhizomucor miehei: 5-10 (highly active between) [Wiseman 1982]
Temperature optimum in Rhizomucor miehei: 65 °C [Wiseman 1982]; 60 °C [Yoshioka 1980a]; 50 °C [Guo 2015]
pH stability in Rhizomucor miehei: 2.5-10 (stable within for 24 h at 4°C) [Yoshioka 1980a]; 4 (incubation at pH 4.0 leads to 79.7-89.6% residual activity compared to the activity at pH 6.0) [Tako 2010]
Thermal stability in Rhizomucor miehei: 70 °C (stable up to) [Wiseman 1982]; 70 °C (isoform G-a, stable for 5 min) [Yoshioka 1980a]; 80 °C (isoform G-b, completely inactivated after 5 min) [Yoshioka 1980a]; 75 °C (heating the crude extract to 75°C for 5 min leads to 4.4-29.1% residual activity) [Tako 2010]
Cloning in Rhizomucor miehei: expression in Escherichia coli [Guo 2015]
Purification in Rhizomucor miehei: to homogeneity, chromatography techniques, 2 isoforms [Yoshioka 1980a]
Names used in Rhizomucor miehei: beta-D-glucoside glucohydrolase [Tako 2010]; Bglu3B [Guo 2015]

Protein in Streptomyces sp.: studied in [Guasch 1999, Jaurin 1989, Vallmitjana 2001, Fukuda 2002]
Natural substrates and products in Streptomyces sp.: cellobiose + H2O -> 2 beta-D-glucose [Vallmitjana 2001]
Substrates and products in Streptomyces sp.: 5-bromo-4-chloro-3-indolyl-beta-D-glucopyranoside + H2O -> ? + beta-D-glucopyranose [Jaurin 1989]; p-nitrophenyl-beta-D-glucopyranoside + H2O -> p-nitrophenol + beta-D-glucose [Jaurin 1989, Vallmitjana 2001, Fukuda 2002]; 2,3-dinitrophenyl-beta-D-glucopyranoside + H2O -> 2,3-dinitrophenol + beta-D-glucose [Vallmitjana 2001]; 2,4-dinitrophenyl-beta-D-glucopyranoside + H2O -> 2,4-dinitrophenol + beta-D-glucose [Vallmitjana 2001]; 2-nitrophenyl beta-D-glucopyranoside + H2O -> 2-nitrophenol + beta-D-glucopyranose [Vallmitjana 2001]; 3,4-dinitrophenyl beta-D-glucopyranoside + H2O -> 3,4-dinitrophenol + beta-D-glucose [Vallmitjana 2001]; 3,4-dinitrophenyl beta-D-glucopyranoside + H2O -> 3,4-dinitrophenol + beta-D-glucopyranose [Vallmitjana 2001]; 3,5-dinitrophenyl beta-D-glucopyranoside + H2O -> 3,5-dinitrophenol + D-glucose [Vallmitjana 2001]; 3-nitrophenyl beta-D-glucopyranoside + H2O -> 3-nitrophenol + D-glucose [Vallmitjana 2001]; 4-bromophenyl-beta-D-glucopyranoside + H2O -> 4-bromophenol + beta-D-glucose [Vallmitjana 2001]; 4-methylumbelliferyl-beta-D-glucopyranoside + H2O -> 4-methylumbelliferone + beta-D-glucose [Vallmitjana 2001]; 5,11-dimethyl-6H-pyrido[4,3-b]-carbazole + H2O -> ? [Vallmitjana 2001]; p-nitrophenyl-beta-D-fucopyranoside + H2O -> p-nitrophenol + beta-D-fucose [Vallmitjana 2001, Fukuda 2002]; p-nitrophenyl-beta-D-galactopyranoside + H2O -> p-nitrophenol + beta-D-galactose [Vallmitjana 2001]; phenyl-beta-D-glucpyranoside + H2O -> phenol + beta-D-glucose [Vallmitjana 2001]; laminaribiose + H2O -> 2 beta-D-glucose [Fukuda 2002]
KM in Streptomyces sp.: 0.5 mM for 4-nitrophenyl-beta-D-glucopyranoside [Jaurin 1989]; 0.008 mM for 2,4-dinitrophenyl-beta-D-glucopyranoside (30°C, pH 6.5) [Vallmitjana 2001]; 0.015 mM for 2,3-dinitrophenyl-beta-D-glucopyranoside (30°C, pH 6.5) [Vallmitjana 2001]; 0.023 mM for 2-nitrophenyl beta-D-glucopyranoside (30°C, pH 6.5) [Vallmitjana 2001]; 0.054 mM for 3,5-dinitrophenyl-beta-D-glucopyranoside (30°C, pH 6.5) [Vallmitjana 2001]; 0.058 mM for 5,11-Dimethyl-6H-pyrido[4,3-b]-carbazole (30°C, pH 6.5) [Vallmitjana 2001]; 0.064 mM for 3,4-dinitrophenyl beta-D-glucopyranoside (30°C, pH 6.5) [Vallmitjana 2001]; 0.1 mM for p-nitrophenyl-beta-D-glucopyranoside (30°C, pH 6.5) [Vallmitjana 2001]; 0.14 mM for p-nitrophenyl-beta-D-fucopyranoside (50°C, pH 6.5) [Vallmitjana 2001]; 0.15 mM for p-nitrophenyl-beta-D-glucopyranoside (50°C, pH 6.5) [Vallmitjana 2001]; 0.24 mM for 3-nitrophenyl-beta-D-glucopyranoside (30°C, pH 6.5) [Vallmitjana 2001]; 0.47 mM for 4-bromophenyl-beta-D-glucopyranoside (30°C, pH 6.5) [Vallmitjana 2001]; 2.3 mM for phenyl-beta-D-glucopyranoside (30°C, pH 6.5) [Vallmitjana 2001]; 4.1 mM for cellobiose (50°C, pH 6.5) [Vallmitjana 2001]; 7.3 mM for p-nitrophenyl-beta-D-galactopyranoside (50°C, pH 6.5) [Vallmitjana 2001]
kcat in Streptomyces sp.: 0.66 s-1 for phenyl-beta-D-glucopyranoside (30°C, pH 6.5) [Vallmitjana 2001]; 3.32 s-1 for 4-bromophenyl-beta-D-glucopyranoside (30°C, pH 6.5) [Vallmitjana 2001]; 7.72 s-1 for 2-nitrophenyl beta-D-glucopyranoside (30°C, pH 6.5) [Vallmitjana 2001]; 8.14 s-1 for p-nitrophenyl-beta-D-glucopyranoside (30°C, pH 6.5) [Vallmitjana 2001]; 11.7 s-1 for 4-methylumbelliferyl-beta-D-glucopyranoside (30°C, pH 6.5) [Vallmitjana 2001]; 11.7 s-1 for 2,3-dinitrophenyl-beta-D-glucopyranoside (30°C, pH 6.5) [Vallmitjana 2001]; 15.8 s-1 for 3-nitrophenyl-beta-D-glucopyranoside (30°C, pH 6.5) [Vallmitjana 2001]; 18.2 s-1 for 3,4-dinitrophenyl beta-D-glucopyranoside (30°C, pH 6.5) [Vallmitjana 2001]; 20.5 s-1 for 3,5-dinitrophenyl-beta-D-glucopyranoside (30°C, pH 6.5) [Vallmitjana 2001]; 28.4 s-1 for p-nitrophenyl-beta-D-glucopyranoside (50°C, pH 6.5) [Vallmitjana 2001]; 30.4 s-1 for 2,4-dinitrophenyl-beta-D-glucopyranoside (30°C, pH 6.5) [Vallmitjana 2001]; 35.6 s-1 for cellobiose (50°C, pH 6.5) [Vallmitjana 2001]; 37.1 s-1 for p-nitrophenyl-beta-D-fucopyranoside (50°C, pH 6.5) [Vallmitjana 2001]; 118 s-1 for p-nitrophenyl-beta-D-galactopyranoside (50°C, pH 6.5) [Vallmitjana 2001]
Localisation in Streptomyces sp.: intracellular [Guasch 1999]; intracellular (expression of mRNA higher with cellobiose than with glucose as a carbon source) [Jaurin 1989]
Source tissue in Streptomyces sp.: bgl3 gene [Guasch 1999]
Variants in Streptomyces sp.: E178A (3500fold reduction in catalytic efficiency, E178 ist the general acid/base catalyst of Bgl3) [Vallmitjana 2001]; E178Q (250fold reduction in catalytic efficiency) [Vallmitjana 2001]; E383A (100000fold reduction in catalytic efficiency) [Vallmitjana 2001]; E383Q (1000000fold reduction in catalytic efficiency, E383 is the catalytic nucleophile of Bgl3) [Vallmitjana 2001]
Subunits in Streptomyces sp.: monomer (1 * 52600, SDS-PAGE) [Guasch 1999]; x * 50000 [Fukuda 2002]
Molecular weight in Streptomyces sp.: 52600 Da (deduced from amino acid composition, SDS-PAGE) [Guasch 1999]; 50000 Da (x * 50000) [Fukuda 2002]
pH optimum in Streptomyces sp.: 6.5 [Vallmitjana 2001]; 5.5 [Fukuda 2002]
pH range in Streptomyces sp.: 5.5-7.5 (approx. 505 of maximal activity at pH 5.5, approx. 25% of maximal activity at pH 7.0) [Vallmitjana 2001]
Temperature range in Streptomyces sp.: 30-55 °C [Vallmitjana 2001]
Crystal structure in Streptomyces sp.: 1.69 A resolution [Guasch 1999]
Cloning in Streptomyces sp.: expression in Escherichia coli [Guasch 1999, Vallmitjana 2001]; expression in Streptomyces lividans [Jaurin 1989]
Purification in Streptomyces sp.: to homogeneity, recombinant enzyme [Guasch 1999]; recombinant Bgl3 [Vallmitjana 2001]
Names used in Streptomyces sp.: Bgl3 [Guasch 1999, Vallmitjana 2001]; beta-D-glucosidase F1 [Fukuda 2002]

Protein in Aspergillus fumigatus: studied in [Kitpreechavanich 1986, Stewart 1988, Sorensen 2013, Singhania 2013, Moretti 2012, Ximenes 1996, Vandamme 1982]
Natural substrates and products in Aspergillus fumigatus: 4-O-beta-D-glucopyranosyl-D-glucose + H2O -> beta-D-glucose + D-glucose (cellobiose) [Kitpreechavanich 1986]; 6-O-beta-D-glucopyranosyl-D-glucose + H2O -> beta-D-glucose + D-glucose (gentiobiose) [Kitpreechavanich 1986]; xylobiose + H2O -> D-xylose + beta-D-xylose [Kitpreechavanich 1986]; cellobiose + H2O -> 2 beta-D-glucose [Singhania 2013]
Substrates and products in Aspergillus fumigatus: (2-hydroxymethylphenyl)-beta-D-glucopyranoside + H2O -> 2-hydroxymethylphenol + beta-D-glucose (low activity) [Kitpreechavanich 1986]; (2-hydroxymethylphenyl)-beta-D-glucopyranoside + H2O -> 2-hydroxymethylphenol + beta-D-glucose (salicin) [Kitpreechavanich 1986]; 4-nitrophenyl beta-D-galactoside + H2O -> 4-nitrophenol + beta-D-galactose (low activity) [Kitpreechavanich 1986]; 4-nitrophenyl beta-D-glucopyranoside + H2O -> 4-nitrophenol + D-glucopyranose [Kitpreechavanich 1986, Sorensen 2013]; 4-nitrophenyl beta-D-xylopyranoside + H2O -> 4-nitrophenol + beta-D-xylose (low activity) [Kitpreechavanich 1986]; gentiobiose + H2O -> 2 beta-D-glucose [Kitpreechavanich 1986]; methyl-beta-D-glucoside + H2O -> beta-D-glucose + methanol (low activity) [Kitpreechavanich 1986]; cellobiose + H2O -> 2 beta-D-glucose [Sorensen 2013]; 4-nitrophenyl beta-D-glucopyranoside + H2O -> 4-nitrophenol + D-glucose [Moretti 2012, Ximenes 1996]; 6-bromonaphthyl beta-D-glucopyranoside + H2O -> 6-bromonaphthol + D-glucose [Ximenes 1996]; cellobiose + H2O -> 2 D-glucose [Ximenes 1996]; no substrates: beta-glucans, laminarin, and 4-nitrophenyl-beta-D-xilopyranoside [Ximenes 1996]
Inhibitors (-) in Aspergillus fumigatus: Cu2+ (slight inhibition at 2 mM) [Kitpreechavanich 1986]; Fe3+ (44% inhibition at 2 mM) [Kitpreechavanich 1986]; Hg2+ (70% inhibition at 2 mM) [Kitpreechavanich 1986]; p-chloromercuribenzoic acid (33.3% inhibition at 2 mM) [Kitpreechavanich 1986]; SDS (strong inhibition at 2 mM) [Kitpreechavanich 1986]; D-glucose [Singhania 2013]; 2-mercaptoethanol (2 mM, 80% residual activity) [Ximenes 1996]; Co2+ (2 mM, 72% residual activity) [Ximenes 1996]; D-glucono-1,5-lactone (2 mM, 60% residual activity) [Ximenes 1996]; D-glucose (competitive) [Ximenes 1996]; Hg2+ (2 mM, 54% residual activity) [Ximenes 1996]; K+ (2 mM, 69% residual activity) [Ximenes 1996]; Na+ (2 mM, 68% residual activity) [Ximenes 1996]; SDS (2 mM, 76% residual activity) [Ximenes 1996]
Ki in Aspergillus fumigatus: 3.5 mM for D-glucose (pH 5.0, 42°C) [Ximenes 1996]
KM in Aspergillus fumigatus: 1.4 mM for 4-nitrophenyl-beta-D-glucopyranoside [Kitpreechavanich 1986]; 11.4 mM for gentiobiose [Kitpreechavanich 1986]; 24.8 mM for cellobiose [Kitpreechavanich 1986]; 0.075 mM for cellobiose (pH 5.0, 42°C) [Ximenes 1996]; 1.36 mM for 4-nitrophenyl beta-D-glucopyranoside (pH 5.0, 42°C) [Ximenes 1996]
Specific activity in Aspergillus fumigatus: 99.6 µmol/min/mg [Kitpreechavanich 1986]; 2-2.5 µmol/min/mg (pH 5.0, 42°C) [Ximenes 1996]
Function in Aspergillus fumigatus: physiological function (strain produces 40.4 U/g of carboxymethylcellulase in medium composed of a sugarcane bagasse and wheat bran mixture in 192 h of fermentation) [Moretti 2012]; physiological function (ball-milled crude cellulosics, such as newsprint, de-inked newsprint, glossy writing paper, toilet paper and beech sawdust are substantially solubilised by extracellular cellulases within 110 h of growth. The type of crude cellulosic material greatly influences the pattern of enzyme production. Growth on carboxymethyl cellulose medium is accompanied by high endoglucanase (E.C. 3.2.1.4) activity. The cellulase complex e.g. exo-/3-1,4-glucanase (E.C.3.2.1.-); endo-/3-1,4-glucanase (E.C.3.2.1.4) and 8-glucosidase (E.C.3.2.1.21) displays quite different properties depending on whether it is formed on low or highly substituted carboxymethyl cellulose) [Vandamme 1982]
Expression in Aspergillus fumigatus: up-regulated (expression is induced by growth on filter paper) [Ximenes 1996]
Localisation in Aspergillus fumigatus: extracellular [Kitpreechavanich 1986, Stewart 1988, Vandamme 1982]
Source tissue in Aspergillus fumigatus: cell culture [Kitpreechavanich 1986, Stewart 1988]
Subunits in Aspergillus fumigatus: tetramer (4 * 95000, SDS-PAGE) [Kitpreechavanich 1986]; dimer (1 * 90000 plus 1 * 45000, SDS-PAGE) [Ximenes 1996]
Molecular weight in Aspergillus fumigatus: 95000 Da (4 * 95000, SDS-PAGE) [Kitpreechavanich 1986]; 380000 Da (gel filtration) [Kitpreechavanich 1986]; 130000 Da (PAGE) [Ximenes 1996]
pH optimum in Aspergillus fumigatus: 4.5 [Kitpreechavanich 1986]; 6 [Sorensen 2013, Singhania 2013]; 5 [Moretti 2012, Vandamme 1982]; 4 (substrate cellobiose) [Ximenes 1996]; 5 (substrate 4-nitrophenyl beta-D-glucopyranoside) [Ximenes 1996]
Temperature optimum in Aspergillus fumigatus: 65 °C [Kitpreechavanich 1986]; 60 °C [Sorensen 2013, Singhania 2013, Moretti 2012]; 60 °C (substrate cellobiose) [Ximenes 1996]; 65 °C (substrate 4-nitrophenyl beta-D-glucopyranoside) [Ximenes 1996]; 55 °C [Vandamme 1982]
pH stability in Aspergillus fumigatus: 2-8 (stable within) [Kitpreechavanich 1986]; 4-9 [Moretti 2012]
Thermal stability in Aspergillus fumigatus: 60 °C (stable up to for 20 min) [Kitpreechavanich 1986]; 65 °C (1.5 h, 100% residual activtiy, 3 h, 60% residual activity) [Ximenes 1996]
Cloning in Aspergillus fumigatus: expressed in Pichia pastoris strain X33 [Singhania 2013]
Purification in Aspergillus fumigatus: to homogeneity, chromatography steps [Kitpreechavanich 1986, Stewart 1988]
Application in Aspergillus fumigatus: industry (beta-glucosidase is a key enzyme involved in sugar-enzyme platform for fuel ethanol production from lignocellulosic biomass) [Singhania 2013]
Names used in Aspergillus fumigatus: beta-D-glucoside glucohydrolase [Singhania 2013]; Bgl [Singhania 2013]

Protein in Saccharolobus solfataricus: SSO3039 (Q97UH8) [Ferrara 2014]; studied in [Kim 2012]
Substrates and products in Saccharolobus solfataricus: 2-nitrophenyl beta-D-glucoside + H2O -> 2-nitrophenol + beta-D-glucose [Ferrara 2014]; 2-nitrophenyl cellobioside + H2O -> beta-D-glucose + ? [Ferrara 2014]; 4-methylumbelliferyl beta-D-glucopyranoside + H2O -> 4-methylumbelliferol + beta-D-glucose [Ferrara 2014]; 4-nitrophenyl beta-D-glucoside + H2O -> 4-nitrophenol + beta-D-glucose [Ferrara 2014]; 4-nitrophenyl N,N'-diacetyl-beta-chitobioside + H2O -> ? [Ferrara 2014]; cellobiose + H2O -> 2 beta-D-glucose [Ferrara 2014]; cellopentaose + H2O -> beta-D-glucose + ? [Ferrara 2014]; cellotetraose + H2O -> beta-D-glucose + ? [Ferrara 2014]; N,N'-diacetyl-beta-chitobiose + H2O -> N-acetyl-D-glucosamine [Ferrara 2014]; daidzein 7-O-(6-O-malonyl)beta-D-glucopyranoside + H2O -> daidzein + 6-O-malonyl-beta-D-glucopyranose (the specific activity of a recombinant enzyme for isoflavones in order of decreasing activity: daidzin, glycitin, genistin, malonyl genistin, malonyl daidzin, malonyl glycitin) [Kim 2012]; daidzin + H2O -> beta-D-glucose + daidzein (the specific activity of a recombinant enzyme for isoflavones in order of decreasing activity: daidzin, glycitin, genistin, malonyl genistin, malonyl daidzin, malonyl glycitin) [Kim 2012]; genistein 7-O-(6-O-malonyl)beta-D-glucopyranoside + H2O -> beta-D-glucose + genistein (the specific activity of a recombinant enzyme for isoflavones in order of decreasing activity: daidzin, glycitin, genistin, malonyl genistin, malonyl daidzin, malonyl glycitin) [Kim 2012]; genistin + H2O -> beta-D-glucose + genistein (the specific activity of a recombinant enzyme for isoflavones in order of decreasing activity: daidzin, glycitin, genistin, malonyl genistin, malonyl daidzin, malonyl glycitin) [Kim 2012]; glycitein 7-O-(6-O-malonyl)beta-D-glucopyranoside + H2O -> beta-D-glucose + glycitein (the specific activity of a recombinant enzyme for isoflavones in order of decreasing activity: daidzin, glycitin, genistin, malonyl genistin, malonyl daidzin, malonyl glycitin) [Kim 2012]; glycitin + H2O -> beta-D-glucose + glycitein (the specific activity of a recombinant enzyme for isoflavones in order of decreasing activity: daidzin, glycitin, genistin, malonyl genistin, malonyl daidzin, malonyl glycitin) [Kim 2012]
Inhibitors (-) in Saccharolobus solfataricus: (2R,3R,4R,5S)-1-butyl-2-(hydroxymethyl)piperidine-3,4,5-triol [Ferrara 2014]; conduritol beta-epoxide [Ferrara 2014]; N-butyldeoxynojirimycin [Ferrara 2014]
Ki in Saccharolobus solfataricus: 0.00515 mM for (2R,3R,4R,5S)-1-butyl-2-(hydroxymethyl)piperidine-3,4,5-triol (pH 4.0, 60°C) [Ferrara 2014]; 9 mM for conduritol beta-epoxide (pH 4.0, 60°C) [Ferrara 2014]
IC50 in Saccharolobus solfataricus: 0.00515 mM for N-butyldeoxynojirimycin (pH 7.0, 45°C) [Ferrara 2014]; 9 mM for conduritol beta-epoxide (pH 7.0, 45°C) [Ferrara 2014]
KM in Saccharolobus solfataricus: 0.8 mM for 4-nitrophenyl beta-D-glucoside (pH 4.0, 60°C) [Ferrara 2014]; 0.9 mM for 4-methylumbelliferyl beta-D-glucopyranoside (pH 4.0, 60°C) [Ferrara 2014]; 2.1 mM for cellobiose (pH 4.0, 60°C) [Ferrara 2014]; 10.8 mM for N,N'-diacetyl-beta-chitobiose (pH 4.0, 60°C) [Ferrara 2014]; 0.5 mM for daidzin (pH 5.5, 90°C) [Kim 2012]
kcat in Saccharolobus solfataricus: 0.56 s-1 for N,N'-diacetyl-beta-chitobiose (pH 4.0, 60°C) [Ferrara 2014]; 1.8 s-1 for cellobiose (pH 4.0, 60°C) [Ferrara 2014]; 8.8 s-1 for 4-methylumbelliferyl beta-D-glucopyranoside (pH 4.0, 60°C) [Ferrara 2014]; 9.15 s-1 for 4-nitrophenyl beta-D-glucoside (pH 4.0, 60°C) [Ferrara 2014]; 2532 s-1 for daidzin (pH 5.5, 90°C) [Kim 2012]
kcat/KM in Saccharolobus solfataricus: 0.09 mM-1 s-1 for 4-nitrophenyl-beta-D-glucopyranoside (pH 5.5, 65°C) [Cobucci-Ponzano 2010]; 0.17 mM-1 s-1 for 4-nitrophenyl-beta-D-xylopyranoside (pH 5.5, 65°C) [Cobucci-Ponzano 2010]; 0.37 mM-1 s-1 for 2-Nitrophenyl-beta-D-glucopyranoside (pH 5.5, 65°C) [Cobucci-Ponzano 2010]; 0.47 mM-1 s-1 for 4-methylumbelliferyl-beta-D-glucopyranoside (pH 5.5, 65°C) [Cobucci-Ponzano 2010]; 0.71 mM-1 s-1 for 4-methylumbelliferyl-beta-D-xylopyranoside (pH 5.5, 65°C) [Cobucci-Ponzano 2010]; 0.05 mM-1 s-1 for N,N'-diacetyl-beta-chitobiose (pH 4.0, 60°C) [Ferrara 2014]; 0.9 mM-1 s-1 for cellobiose (pH 4.0, 60°C) [Ferrara 2014]; 9.9 mM-1 s-1 for 4-methylumbelliferyl beta-D-glucopyranoside (pH 4.0, 60°C) [Ferrara 2014]; 11.4 mM-1 s-1 for 4-nitrophenyl beta-D-glucoside (pH 4.0, 60°C) [Ferrara 2014]; 5065 mM-1 s-1 for daidzin (pH 5.5, 90°C) [Kim 2012]
Specific activity in Saccharolobus solfataricus: 7.5 µmol/min/mg (pH 4.0, 60°C) [Ferrara 2014]; 179 µmol/min/mg (pH 5.5, 90°C, substrate: daidzein) [Kim 2012]
Subunits in Saccharolobus solfataricus: trimer (3 * 93400, SDS-PAGE) [Ferrara 2014]; trimer (3 * 93418, calculated from sequence) [Ferrara 2014]; x * 57000, SDS-PAGE [Kim 2012]; x * 56691, calculated from sequence [Kim 2012]
Molecular weight in Saccharolobus solfataricus: 93400 Da (3 * 93400, SDS-PAGE) [Ferrara 2014]; 93418 Da (3 * 93418, calculated from sequence) [Ferrara 2014]; 271000 Da (gel filtration) [Ferrara 2014]; 313000 Da (gel filtration) [Ferrara 2014]; 56691 Da (x * 56691, calculated from sequence) [Kim 2012]; 57000 Da (x * 57000, SDS-PAGE) [Kim 2012]
pH optimum in Saccharolobus solfataricus: 4 [Ferrara 2014]; 5.5 [Kim 2012]
Temperature optimum in Saccharolobus solfataricus: 60 °C (assay at) [Ferrara 2014]; 70 °C [Ferrara 2014]; 90 °C [Kim 2012]
Thermal stability in Saccharolobus solfataricus: 65 °C (stable for 24 h, about 20% loss of activity after 48 h) [Ferrara 2014]; 85 °C (about 45% loss of activity after 8 h, about 60% loss of activity after 24 h) [Ferrara 2014]; 90 °C (half-life: 18 h) [Kim 2012]
Cloning in Saccharolobus solfataricus: expression in Escherichia coli [Ferrara 2014]
Names used in Saccharolobus solfataricus: bifunctional exo-beta-glucosidase/N-acetyl-beta-glucosaminidase [Ferrara 2014]; SSO3039 [Ferrara 2014]

References:
[Kitpreechavanich 1986] Kitpreechavanich, V.; Hayashi, M.; Nagai, S. Purification and characterization of extracellular beta-xylosidase and beta-glucosidase from Aspergillus fumigatus (1986), Agric. Biol. Chem., 50, 1703-1711.
[Stewart 1988] Stewart, J.C.; Heptinstall, J. Cellulase and hemicellulase from Aspergillus fumigatus Fresenius (1988), Methods Enzymol., 160, 264-274.
[Guasch 1999] Guasch, A.; Vallmitjana, M.; Perez, R.; Querol, E.; Perez-Pons, J.A.; Coll, M. Cloning, overexpression, crystallization and preliminary X-ray analysis of a familiy 1 beta-glucosidase from Streptomyces (1999), Acta Crystallogr. Sect. D, 55, 679-682.
[Jaurin 1989] Jaurin, B.; Granström, M. beta-Glucosidase genes of naturally occuring and cellulolytic Streptomyces species: characterization of two such genes in Streptomyces lividans (1989), Appl. Microbiol. Biotechnol., 30, 502-508.
[Wiseman 1982] Wiseman, A. Fungal and other beta-D-glucosidases - their properties and applications (1982), Enzyme Microb. Technol., 4, 73-78.
[Yoshioka 1980a] Yoshioka, H.; Hayashida, S. Production and purification of thermostable beta-glucosidase from Mucor miehei YH-10 (1980), Agric. Biol. Chem., 44, 2817-2824.
[Vallmitjana 2001] Vallmitjana, M.; Ferrer-Navarro, M.; Planell, R.; Abel, M.; Ausin, C.; Querol, E.; Planas, A.; Perez-Pons, J.A. Mechanism of the family 1 beta-glucosidase from Streptomyces sp: catalytic residues and kinetic studies (2001), Biochemistry, 40, 5975-5982.
[Fukuda 2002] Fukuda, K.; Shirakawa, K.; Mori, H.; Okuyama, M.; Kimura, A.; Ozaki, H.; Yoneyama, M.; Chiba, S. Kinetic studies on substrate specificity and active site of beta-D-glucosidase F1 from Streptomyces sp (2002), J. Appl. Glycosci., 49, 265-272.
[Nakkharat 2006] Nakkharat, P.; Haltrich, D. Purification and characterisation of an intracellular enzyme with beta-glucosidase and beta-galactosidase activity from the thermophilic fungus Talaromyces thermophilus CBS 236.58 (2006), J. Biotechnol., 123, 304-313.
[Tako 2010] Tako, M.; Farkas, E.; Lung, S.; Krisch, J.; Vagvoelgyi, C.; Papp, T. Identification of acid- and thermotolerant extracellular beta-glucosidase activities in Zygomycetes fungi (2010), Acta Biol. Hung., 61, 101-110.
[Cobucci-Ponzano 2010] Cobucci-Ponzano, B.; Aurilia, V.; Riccio, G.; Henrissat, B.; Coutinho, P.M.; Strazzulli, A.; Padula, A.; Corsaro, M.M.; Pieretti, G.; Pocsfalvi, G.; Fiume, I.; Cannio, R.; Rossi, M.; Moracci, M. A new archaeal beta-glycosidase from Sulfolobus solfataricus: seeding a novel retaining beta-glycan-specific glycoside hydrolase family along with the human non-lysosomal glucosylceramidase GBA2 (2010), J. Biol. Chem., 285, 20691-20703.
[Ferrara 2014] Ferrara, M.C.; Cobucci-Ponzano, B.; Carpentieri, A.; Henrissat, B.; Rossi, M.; Amoresano, A.; Moracci, M. The identification and molecular characterization of the first archaeal bifunctional exo-beta-glucosidase/N-acetyl-beta-glucosaminidase demonstrate that family GH116 is made of three functionally distinct subfamilies (2014), Biochim. Biophys. Acta, 1840, 367-377.
[Kim 2012] Kim, B.N.; Yeom, S.J.; Kim, Y.S.; Oh, D.K. Characterization of a beta-glucosidase from Sulfolobus solfataricus for isoflavone glycosides (2012), Biotechnol. Lett., 34, 125-129.
[Sorensen 2013] Sorensen, A.; Luebeck, M.; Luebeck, P.S.; Ahring, B.K. Fungal beta-glucosidases: a bottleneck in industrial use of lignocellulosic materials (2013), Biomolecules, 3, 612-631.
[Singhania 2013] Singhania, R.R.; Patel, A.K.; Sukumaran, R.K.; Larroche, C.; Pandey, A. Role and significance of beta-glucosidases in the hydrolysis of cellulose for bioethanol production (2013), Biores. Technol., 127, 500-507.
[Guo 2015] Guo, Y.; Yan, Q.; Yang, Y.; Yang, S.; Liu, Y.; Jiang, Z. Expression and characterization of a novel beta-glucosidase, with transglycosylation and exo-beta-1,3-glucanase activities, from Rhizomucor miehei (2015), Food Chem., 175, 431-438.
[Moretti 2012] Moretti, M.M.; Bocchini-Martins, D.A.; Silva, R.D.; Rodrigues, A.; Sette, L.D.; Gomes, E. Selection of thermophilic and thermotolerant fungi for the production of cellulases and xylanases under solid-state fermentation (2012), Braz. J. Microbiol., 43, 1062-1071 .
[Ximenes 1996] Ximenes, E.; Felix, C.; Ulhoa, C. Production of cellulases by Aspergillus fumigatus and characterization of one beta-glucosidase (1996), Curr. Microbiol., 32, 119-123 .
[Mallek-Fakhfakh 2017] Mallek-Fakhfakh, H.; Fakhfakh, J.; Walha, K.; Hassairi, H.; Gargouri, A.; Belghith, H. Enzymatic hydrolysis of pretreated Alfa fibers (Stipa tenacissima) using beta-D-glucosidase and xylanase of Talaromyces thermophilus from solid-state fermentation (2017), Int. J. Biol. Macromol., 103, 543-553 .
[Vandamme 1982] Vandamme, E.J.; Logghe, J.; Geeraerts, H.A. Cellulase activity of a thermophilic Aspergillus fumigatus (Fresenius) strain (1982), J. Chem. Technol. Biotechnol., 32, 968-974 .
[Mallek-Fakhfakh 2016] Mallek-Fakhfakh, H.; Belghith, H. Physicochemical properties of thermotolerant extracellular beta-glucosidase from Talaromyces thermophilus and enzymatic synthesis of cello-oligosaccharides (2016), Carbohydr. Res., 419, 41-50 .